Organism: Escherichia coli K-12 MG1655
Source: RegulonDB 14.5
Location: 2979943-2982182, reverse strand
Promoter sequences: the transcription start is the capital letter

Genes in order:
1. araE (b2841): arabinose:H+ symporter
2. ygeA (b2840): amino acid racemase YgeA

Transcription units:
- ygeA. Strong evidence, PMID 24272778, 31964733.
- araE, ygeA, from promoter araEp (sigma70), start -26 from araE, sequence catatttatgctgtttccgacctgacacctgcgtgagttgttcacgtattttttcactatGtcttactctctgctggcagg; activated by AraC-α-L-arabinopyranose, CRP-cyclic-AMP. Strong evidence, PMID 24272778.
- araE, from promoter araEp (sigma70), start -26 from araE, sequence catatttatgctgtttccgacctgacacctgcgtgagttgttcacgtattttttcactatGtcttactctctgctggcagg; activated by AraC-α-L-arabinopyranose, CRP-cyclic-AMP. Strong evidence, PMID 24272778, 181362, 2997582.

Operon: araE-ygeA
